Biosynthesis of Beta-carotene via both the MEP and MVA pathways used in this study
Biosynthesis of β-carotene in engineered E. coli using the MEP and MVA pathways. Jianming Yang, et al. Microb Cell Fact. 2014;13:160. PMC4239400, F1

Biosynthesis of β-carotene via both the MEP and MVA pathways used in this study. DMAPP and IPP, precursors for β-carotene biosynthesis are synthesized via both the MEP and MVA pathways. The MVA pathway was divided into two portions, the upper (acetyl-CoA to MVA) and lower (MVA to IPP and DMAPP). The upper portion is composed of the mvaE (acetyl-CoA acetyltransferase), mvaS (HMG-CoA synthase) and mvaE (HMG-CoA reductase) genes, which are from E. faecalis, while the lower is composed of the Erg12 (mevalonate kinase), Erg8 (phosphomevalonate kinase), Erg19 (diphosphomevalonate decarboxylase) and idi1 (IPP isomerase) genes, which are from S. cerevisiae. DMAPP and IPP are converted to GPP by IspA (GPP/FPP synthase) from E. coli and by GPPS2 (GPP synthase) from A. grandis. FPP is transformed into β-carotene via the foreign carotenoid synthesis pathway which includes crtE (GGPP synthase), crtB (phytoene synthase), crtI (phytoene desaturase) and crtY (lycopene cyclase) from E. herbicola. dxs (DXP synthase) and fni (IPP isomerase) genes from B. subtilis. Abbreviations: G-3-P, glyceraldehyde-3-phosphate; DXP, 1-deoxy-d-xylulose-5-phosphate; MEP, 2-C-methyl-d-erythritol-4-phosphate; HMG-CoA, 3-hydroxy-3-methylglutaryl-CoA; IPP, isopentenyl diphosphate; DMAPP, dimethylallyl diphosphate; GPP, geranyl diphosphate; FPP, farnesyl diphosphate; GGPP, geranylgeranyl diphosphate.
